One subsystem of iMM1415, a genome-scale metabolic model of Mus musculus: 45 reactions and 43 genes.

- UDPgalactose + Xyl-L-Ser (protein) → H+ + Gal-Xyl-L-Ser (protein) + UDP C9H11N2O12P2 in the golgi apparatus. UDP-D-galactose:D-xylose galactosyltransferase, Golgi apparatus, encoded by B4galt7. MetaNetX MNXR100017.
- Gal-Xyl-L-Ser (protein) + UDPgalactose → H+ + (Gal)2-Xyl-L-Ser (protein) + UDP C9H11N2O12P2 in the golgi apparatus. UDP-D-galactose:galactosylxylose galactosyltransferase, Golgi apparatus (EC 2.4.1.134), encoded by B3galt6. KEGG R05927; MetaNetX MNXR100016.
- (Gal)2-Xyl-L-Ser (protein) + UDP-D-glucuronate → Chondroitin sulfate/heparan sulfate linkage region (GlcA-(Gal)2-Xyl-L-Ser (protein)) + H+ + UDP C9H11N2O12P2 in the golgi apparatus. UDP-D-glucuronate:galactosylgalactosylxylose glucuronosyltransferase, Golgi apparatus, encoded by B3gat1 or B3gat2 or B3gat1 or B3gat3. MetaNetX MNXR100174.
- Chondroitin sulfate/heparan sulfate linkage region (GlcA-(Gal)2-Xyl-L-Ser (protein)) + UDP-N-acetyl-D-galactosamine → Chondroitin sulfate precursor (GalNAc-GlcA-(Gal)2-Xyl-L-Ser (protein)) + H+ + UDP C9H11N2O12P2 in the golgi apparatus. UDPGal-chondroitin acetylgalactosaminyltransferase I, Golgi, encoded by Csgalnact1 or Csgalnact2. MetaNetX MNXR99995.
- Chondroitin sulfate precursor (GalNAc-GlcA-(Gal)2-Xyl-L-Ser (protein)) + 2 3'-Phosphoadenylyl sulfate → Chondroitin sulfate C (GalNAc6S-GlcA) and D (GlcNAc6S-GlcA2S), precursor 1 + 2 H+ + 2 Adenosine 3',5'-bisphosphate in the golgi apparatus. Chondroitin 6-sulfotransferase, Golgi apparatus, encoded by Chst3 or Chst7. MetaNetX MNXR104193.
- Chondroitin sulfate C (GalNAc6S-GlcA) and D (GlcNAc6S-GlcA2S), precursor 1 + UDP-D-glucuronate → Chondroitin sulfate C (GalNAc6S-GlcA), precursor 2 + H+ + UDP C9H11N2O12P2 in the golgi apparatus. Chondroitin glucuronyltransferase II, Golgi apparatus, encoded by 54480 or Chsy3 or (Chpf and Chsy1). MetaNetX MNXR100167.
- Chondroitin sulfate C (GalNAc6S-GlcA), precursor 2 + UDP-N-acetyl-D-glucosamine → Chondroitin sulfate C (GalNAc6S-GlcA), precursor 3 + H+ + UDP C9H11N2O12P2 in the golgi apparatus. Uridine diphosphoacetylgalactosamine-chondroitin acetylgalactosaminyltransferase II, Golgi, encoded by Csgalnact1 or (Chpf and Chsy1) or Csgalnact2 or Chsy3. MetaNetX MNXR99998.
- Chondroitin sulfate C (GalNAc6S-GlcA), precursor 3 + 3'-Phosphoadenylyl sulfate → Chondroitin sulfate C (GalNAc6S-GlcA) proteoglycan + H+ + Adenosine 3',5'-bisphosphate in the golgi apparatus. Chondroitin 6-sulfotransferase, Golgi apparatus, encoded by Chst3 or Chst7. MetaNetX MNXR104195.
- Chondroitin sulfate C (GalNAc6S-GlcA) and D (GlcNAc6S-GlcA2S), precursor 1 + 3'-Phosphoadenylyl sulfate → Chondroitin sulfate D (GlcNAc6S-GlcA2S) precursor 2 + H+ + Adenosine 3',5'-bisphosphate in the golgi apparatus. Chondroitin 2-sulfotransferase, Golgi, encoded by Ust. MetaNetX MNXR104155.
- Chondroitin sulfate D (GlcNAc6S-GlcA2S) precursor 2 + UDP-D-glucuronate → Chondroitin sulfate D (GlcNAc6S-GlcA2S), precursor 3 + H+ + UDP C9H11N2O12P2 in the golgi apparatus. Chondroitin glucuronyltransferase II, Golgi apparatus, encoded by 54480 or Chsy3 or (Chpf and Chsy1). MetaNetX MNXR100168.
- Chondroitin sulfate D (GlcNAc6S-GlcA2S), precursor 3 + UDP-N-acetyl-D-glucosamine → Chondroitin sulfate D (GlcNAc6S-GlcA2S), precursor 4 + H+ + UDP C9H11N2O12P2 in the golgi apparatus. Uridine diphosphoacetylgalactosamine-chondroitin acetylgalactosaminyltransferase II, Golgi, encoded by Csgalnact1 or (Chpf and Chsy1) or Csgalnact2 or Chsy3. MetaNetX MNXR99999.
- Chondroitin sulfate D (GlcNAc6S-GlcA2S), precursor 4 + 3'-Phosphoadenylyl sulfate → Chondroitin sulfate D (GlcNAc6S-GlcA2S), precursor 5 + H+ + Adenosine 3',5'-bisphosphate in the golgi apparatus. Chondroitin 6-sulfotransferase, Golgi apparatus, encoded by Chst3 or Chst7. MetaNetX MNXR104196.
- Chondroitin sulfate D (GlcNAc6S-GlcA2S), precursor 5 + 3'-Phosphoadenylyl sulfate → Chondroitin sulfate D (GlcNAc6S-GlcA2S) proteoglycan + H+ + Adenosine 3',5'-bisphosphate in the golgi apparatus. Chondroitin 2-sulfotransferase, Golgi, encoded by Ust. MetaNetX MNXR104156.
- Chondroitin sulfate C (GalNAc6S-GlcA) and D (GlcNAc6S-GlcA2S), precursor 1 + 2 3'-Phosphoadenylyl sulfate → Chondroitin sulfate E (GalNAc4,6diS-GlcA), precursor 2 + 2 H+ + 2 Adenosine 3',5'-bisphosphate in the golgi apparatus. Chondroitin 4-sulfotransferase, Golgi apparatus, no gene assigned. MetaNetX MNXR104176.
- Chondroitin sulfate E (GalNAc4,6diS-GlcA), precursor 2 + UDP-D-glucuronate → Chondroitin sulfate E (GalNAc4,6diS-GlcA), precursor 3 + H+ + UDP C9H11N2O12P2 in the golgi apparatus. Chondroitin glucuronyltransferase II, Golgi apparatus, encoded by 54480 or Chsy3 or (Chpf and Chsy1). MetaNetX MNXR100169.
- Chondroitin sulfate E (GalNAc4,6diS-GlcA), precursor 3 + UDP-N-acetyl-D-glucosamine → Chondroitin sulfate E (GalNAc4,6diS-GlcA), precursor 4 + H+ + UDP C9H11N2O12P2 in the golgi apparatus. Uridine diphosphoacetylgalactosamine-chondroitin acetylgalactosaminyltransferase II, Golgi, encoded by Csgalnact2 or Csgalnact1 or Chsy3 or (Chpf and Chsy1). MetaNetX MNXR100000.
- Chondroitin sulfate E (GalNAc4,6diS-GlcA), precursor 4 + 3'-Phosphoadenylyl sulfate → Chondroitin sulfate E (GalNAc4,6diS-GlcA), precursor 5b + H+ + Adenosine 3',5'-bisphosphate in the golgi apparatus. Chondroitin 6-sulfotransferase, Golgi apparatus, encoded by Chst3 or Chst7. MetaNetX MNXR104199.
- Chondroitin sulfate E (GalNAc4,6diS-GlcA), precursor 5b + 3'-Phosphoadenylyl sulfate → Chondroitin sulfate E (GalNAc4,6diS-GlcA) proteoglycan + H+ + Adenosine 3',5'-bisphosphate in the golgi apparatus. Chondroitin 4-sulfotransferase, Golgi apparatus, no gene assigned. MetaNetX MNXR104177.
- Chondroitin sulfate E (GalNAc4,6diS-GlcA), precursor 4 + 3'-Phosphoadenylyl sulfate → Chondroitin sulfate E (GalNAc4,6diS-GlcA), precursor 5a + H+ + Adenosine 3',5'-bisphosphate in the golgi apparatus. Chondroitin 4-sulfotransferase, Golgi apparatus, encoded by Chst14 or Chst11 or Chst13 or Chst12. MetaNetX MNXR104175.
- Chondroitin sulfate E (GalNAc4,6diS-GlcA), precursor 5a + 3'-Phosphoadenylyl sulfate → Chondroitin sulfate E (GalNAc4,6diS-GlcA) proteoglycan + H+ + Adenosine 3',5'-bisphosphate in the golgi apparatus. Chondroitin 6-sulfotransferase, Golgi apparatus, encoded by Chst7. MetaNetX MNXR104198.
- Chondroitin sulfate precursor (GalNAc-GlcA-(Gal)2-Xyl-L-Ser (protein)) + 2 3'-Phosphoadenylyl sulfate → Chondroitin sulfate A (GalNAc4S-GlcA), B (IdoA2S-GalNAc4S), and E (GalNAc4,6diS-GlcA), precursor 1 + 2 H+ + 2 Adenosine 3',5'-bisphosphate in the golgi apparatus. Chondroitin 4-sulfotransferase, Golgi apparatus, encoded by Chst14 or Chst11 or Chst13 or Chst12. MetaNetX MNXR104173.
- Chondroitin sulfate A (GalNAc4S-GlcA), B (IdoA2S-GalNAc4S), and E (GalNAc4,6diS-GlcA), precursor 1 + UDP-D-glucuronate → Chondroitin sulfate A (GalNAc4S-GlcA) and B (IdoA2S-GalNAc4S), precursor 2 + H+ + UDP C9H11N2O12P2 in the golgi apparatus. Chondroitin glucuronyltransferase II, Golgi apparatus, encoded by 54480 or Chsy3 or (Chpf and Chsy1). MetaNetX MNXR100166.
- Chondroitin sulfate A (GalNAc4S-GlcA) and B (IdoA2S-GalNAc4S), precursor 2 + UDP-N-acetyl-D-glucosamine → Chondroitin sulfate A (GalNAc4S-GlcA) and B (IdoA2S-GalNAc4S), precursor 3 + H+ + UDP C9H11N2O12P2 in the golgi apparatus. Uridine diphosphoacetylgalactosamine-chondroitin acetylgalactosaminyltransferase II, Golgi, encoded by Csgalnact1 or (Chpf and Chsy1) or Csgalnact2 or Chsy3. MetaNetX MNXR99997.
- Chondroitin sulfate A (GalNAc4S-GlcA) and B (IdoA2S-GalNAc4S), precursor 3 → Chondroitin sulfate B (IdoA2S-GalNAc4S), precursor 4 in the golgi apparatus. Chondroitin-glucuronate 5-epimerase, no gene assigned. MetaNetX MNXR100164.
- Chondroitin sulfate B (IdoA2S-GalNAc4S), precursor 4 + 3'-Phosphoadenylyl sulfate → Chondroitin sulfate B (IdoA2S-GalNAc4s), precursor 5 + H+ + Adenosine 3',5'-bisphosphate in the golgi apparatus. Chondroitin 4-sulfotransferase, Golgi apparatus, encoded by Chst13 or Chst14 or Chst11 or Chst12. MetaNetX MNXR104178.
- Chondroitin sulfate B (IdoA2S-GalNAc4s), precursor 5 + 3'-Phosphoadenylyl sulfate → Chondroitin sulfate B / dermatan sulfate (IdoA2S-GalNAc4S) proteoglycan + H+ + Adenosine 3',5'-bisphosphate in the golgi apparatus. Uronyl 2-sulfotransferase, Golgi, encoded by Ust. MetaNetX MNXR104157.
- Chondroitin sulfate A (GalNAc4S-GlcA) and B (IdoA2S-GalNAc4S), precursor 3 + 3'-Phosphoadenylyl sulfate → Chondroitin sulfate A (GalNAc4S-GlcA) proteoglycan + H+ + Adenosine 3',5'-bisphosphate in the golgi apparatus. Chondroitin 4-sulfotransferase, Golgi apparatus, encoded by Chst14 or Chst11 or Chst13 or Chst12. MetaNetX MNXR104174.
- Chondroitin sulfate A (GalNAc4S-GlcA), B (IdoA2S-GalNAc4S), and E (GalNAc4,6diS-GlcA), precursor 1 + 2 3'-Phosphoadenylyl sulfate → Chondroitin sulfate E (GalNAc4,6diS-GlcA), precursor 2 + 2 H+ + 2 Adenosine 3',5'-bisphosphate in the golgi apparatus. Chondroitin 6-sulfotransferase, Golgi apparatus, encoded by Chst7. MetaNetX MNXR104197.
- Chondroitin sulfate/heparan sulfate linkage region (GlcA-(Gal)2-Xyl-L-Ser (protein)) + UDP-N-acetyl-D-glucosamine → H+ + Heparan sulfate, precursor 1 + UDP C9H11N2O12P2 in the golgi apparatus. Alpha-N-acetylglucosaminyltransferase I, Golgi apparatus, encoded by Extl3 or Extl2. MetaNetX MNXR100200.
- Heparan sulfate, precursor 1 + UDP-D-glucuronate → H+ + Heparan sulfate, precursor 2 + UDP C9H11N2O12P2 in the golgi apparatus. Heparan glucuronyltransferase II, encoded by (Ext1 and Ext2) or (Ext1 and Ext2). MetaNetX MNXR100170.
- Heparan sulfate, precursor 2 + UDP-N-acetyl-D-glucosamine → H+ + Heparan sulfate, precursor 3 + UDP C9H11N2O12P2 in the golgi apparatus. Alpha-N-acetylglucosaminyltransferase II, encoded by (Ext1 and Ext2) or Extl3 or (Ext1 and Ext2) or Extl1. MetaNetX MNXR100202.
- Heparan sulfate, precursor 3 + UDP-D-glucuronate → H+ + Heparan sulfate, precursor 4 + UDP C9H11N2O12P2 in the golgi apparatus. Heparan glucuronyltransferase II, encoded by (Ext1 and Ext2) or (Ext1 and Ext2). MetaNetX MNXR100171.
- Heparan sulfate, precursor 4 + UDP-N-acetyl-D-glucosamine → H+ + Heparan sulfate, precursor 5 + UDP C9H11N2O12P2 in the golgi apparatus. Alpha-N-acetylglucosaminyltransferase II, encoded by (Ext1 and Ext2) or Extl3 or (Ext1 and Ext2) or Extl1. MetaNetX MNXR100203.
- Heparan sulfate, precursor 5 + UDP-D-glucuronate → H+ + Heparan sulfate, precursor 6 + UDP C9H11N2O12P2 in the golgi apparatus. Heparan glucuronyltransferase II, encoded by (Ext1 and Ext2) or (Ext1 and Ext2). MetaNetX MNXR100172.
- Heparan sulfate, precursor 6 + UDP-N-acetyl-D-glucosamine → H+ + Heparan sulfate, precursor 7 + UDP C9H11N2O12P2 in the golgi apparatus. Alpha-N-acetylglucosaminyltransferase II, encoded by (Ext1 and Ext2) or Extl3 or (Ext1 and Ext2) or Extl1. MetaNetX MNXR100204.
- Heparan sulfate, precursor 7 + UDP-D-glucuronate → H+ + Heparan sulfate, precursor 8 + UDP C9H11N2O12P2 in the golgi apparatus. Heparan glucuronyltransferase II, encoded by (Ext1 and Ext2) or (Ext1 and Ext2). MetaNetX MNXR100173.
- Heparan sulfate, precursor 8 + UDP-N-acetyl-D-glucosamine → H+ + Heparan sulfate, precursor 9 + UDP C9H11N2O12P2 in the golgi apparatus. Alpha-N-acetylglucosaminyltransferase II, encoded by (Ext1 and Ext2) or Extl3 or (Ext1 and Ext2) or Extl1. MetaNetX MNXR100205.
- 4 H2O + Heparan sulfate, precursor 9 + 4 3'-Phosphoadenylyl sulfate → 4 Acetate + 4 H+ + Heparan sulfate, precursor 10 + 4 Adenosine 3',5'-bisphosphate in the golgi apparatus. GlcNAc N-deacetylase / N-sulfotransferase, encoded by Ndst4 or Ndst1 or Ndst3 or Ndst2. MetaNetX MNXR100194.
- Heparan sulfate, precursor 10 → Heparan sulfate, precursor 11 in the golgi apparatus. Heparosan-N-sulfate-glucuronate 5-epimerase, encoded by Glce. MetaNetX MNXR100165.
- Heparan sulfate, precursor 11 + 2 3'-Phosphoadenylyl sulfate → 2 H+ + Heparan sulfate, precursor 12 + 2 Adenosine 3',5'-bisphosphate in the golgi apparatus. Uronyl 2-sulfotransferase, Golgi, encoded by Hs2st1. MetaNetX MNXR104158.
- Heparan sulfate, precursor 12 + 3 3'-Phosphoadenylyl sulfate → 3 H+ + Heparan sulfate, precursor 13 + 3 Adenosine 3',5'-bisphosphate in the golgi apparatus. Heparan sulfate 6-sulfotransferase, Golgi apparatus, encoded by Hs6st3 or Hs6st1 or Hs6st2 or Hs6st2. MetaNetX MNXR104200.
- Heparan sulfate, precursor 13 + 3'-Phosphoadenylyl sulfate → H+ + Heparan sulfate, precursor 14 + Adenosine 3',5'-bisphosphate in the golgi apparatus. Heparin-glucosamine 3-O-sulfotransferase, encoded by Hs3st1 or Hs3st4 or Hs3st5. MetaNetX MNXR104165.
- Heparan sulfate, precursor 14 + 3'-Phosphoadenylyl sulfate → H+ + Heparan sulfate, precursor 15 + Adenosine 3',5'-bisphosphate in the golgi apparatus. Heparin-glucosamine 3-O-sulfotransferase, encoded by Hs3st2 or Hs3st4 or Hs3st5. MetaNetX MNXR104166.
- Heparan sulfate, precursor 15 + 3'-Phosphoadenylyl sulfate → H+ + Heparan sulfate proteoglycan + Adenosine 3',5'-bisphosphate in the golgi apparatus. Heparin-glucosamine 3-O-sulfotransferase, encoded by Hs3st4 or 9952 or Hs3st3a1 or Hs3st3b1 or 9954 or Hs3st6. MetaNetX MNXR104167.
- Protein-linked serine residue (glycosaminoglycan attachment site) + UDP-D-xylose → H+ + UDP C9H11N2O12P2 + Xyl-L-Ser (protein) in the endoplasmic reticulum. UDP-xylose:protein xylosyltransferase, endoplasmic reticulum, encoded by Xylt1 or Xylt2. MetaNetX MNXR105263.

Subsystem: Chondroitin / heparan sulfate biosynthesis